Alpha-synuclein disrupts the autophagy lysosome pathway
The role of autophagy in synucleinopathy: clearance versus spread of α-synuclein. Emily Birnbaum, et al. Autophagy Rep. 2025 Oct 30;4(1). PMC12578314, F1

α-synuclein disrupts the autophagy lysosome pathway. α-synuclein fibrils bind to LC3B at a similar site as p62 thus blocking LC3B-p62 binding and suppressing p62-dependent selective autophagy (1). PFFs can reduce autophagy initiation by reducing Stat1 translation of ULK1 (2). α-synuclein overexpression can block the formation of the autophagosome, possibly by causing the displacement of Atg9 which is crucial to autophagosome biogenesis (3). α-synuclein fibrils can suppress autophagosome maturation by disrupting fusion with MVBs (4). α-synuclein overexpression can disrupt the SNARE complex, possibly by reducing SNAP29 leading to failed autophagosome lysosome fusion (5). PFFs have been shown to disrupt lysosomal degradation by altering lysosome structure and reducing lysosomal hydrolase activity. This disruption likely involves the recruitment of LRRK2 and its rab substrates and leads to lysosomal membrane permeability and release of fibrils (6). Created in biorender

Possible Homo sapiens genes, matched automatically to the figure's text: CD63, STAT1, ULK1, SNAP29, LRRK2
